Pathway figure: Krüppel-homologue 1 regulates the development of Tuta absoluta and its cascade regulation pattern in the juvenile hormone signalling pathway
Paper: Krüppel-homologue 1 regulates the development of Tuta absoluta and its cascade regulation pattern in the juvenile hormone signalling pathway. Xiaodi Wang, et al. Open Biol. 2023 May;13(5):220372. PMC10229232, F7

Caption: Regulation of genes related to juvenile hormone signalling pathway in T. absoluta.
